CHRNA2: innate immunity interactions
Curated in InnateDB. Organism: Homo sapiens.

- CHRNA2 interacts with EGR1 (physical association; CHRNA2 dna). chromatin immunoprecipitation assay, prostate cancer cell line, PMID 19032775